Prolactin
Source: NetPath, through Pathway Commons. Organism: Homo sapiens.
Genes (66): AGAP2, BTRC, CAMLG, CBL, CENPJ, CISH, CREBBP, CTSD, DNM2, EIF4EBP1, EP300, ERBB2, ERBB4, FBXW11, FLNA, FYN, GAB2, GRB2, HLTF, HMGN2, IRS1, IRS2, ITGB1, JAK2, MAP2K1, MYB, NCK1, NEK3, PAK1, PIAS3, PIK3CA, PIK3CB, PIK3CG, PIK3R1, PIK3R2, PLAU, PPIA, PPIB, PPP2CA, PRL, PRLR, PTPN1, PTPN11, PTPN6, PXN, RAF1, RPS6KB1, SERPINE1, SH2B1, SHC1, SIRPA, SOCS1, SOCS2, SOCS3, SOCS7, SOS1, SRC, STAT5A, STAT5B, TEC, THRB, VAV1, VAV2, YWHAG, YWHAZ, ZAP70
The pairs below are inferred automatically from reactions and complexes. Any citations are for those, not for the pair itself.

Relations between its molecules:
CREBBP changes the state of PRLR [PMID 20962278].
CTSD changes the state of PRL [PMID 15192082, 15456852].
FYN changes the state of CBL [PMID 7537740, 8649859, 8995358, 9200440, 9525940, 9590251 and 38 more].
JAK2 changes the state of GRB2 [PMID 1374684, 1381348, 2466336, 2833705, 7543144, 7624799 and 145 more]; PTPN11 [PMID 8598196, 8943354, 9009077, 9062191, 9285712, 9600917 and 6 more].
RAF1 changes the state of MAP2K1 [PMID 1330321, 7565670, 7565795, 7706312, 7731720, 7731726 and 200 more].
FYN controls phosphorylation of CBL [PMID 9525940, 9890970, 9988765, 10829062, 11994282, 11997497 and 31 more].
JAK2 controls phosphorylation of ERBB4 [PMID 18653779]; GRB2 [PMID 11726515, 18180459, 19273609, 22327338, 25159151, 25884760 and 1 more]; HLTF [PMID 20562009]; PAK1 [PMID 17726028, 20736484, 21566085, 21719533, 23340249, 25125660 and 4 more]; PRLR [PMID 8188682, 9202403, 9212064, 15082796, 15541651, 16278670 and 2 more]; PTPN11 [PMID 8598196, 10991949, 12270932].
RAF1 controls phosphorylation of MAP2K1 [PMID 1330321, 7706312, 7731720, 7731726, 7760835, 7898932 and 163 more].
Found in complexes with one another: JAK2, PRLR [PMID 12039028, 15541651].
Found in complexes with one another: PRL, PRLR [PMID 16556730].
Found in complexes with one another: PRLR, SRC.
Found in complexes with one another: PRLR, STAT5A [PMID 12039028].
Found in complexes with one another: PTPN11, STAT5A.
Found in complexes with one another: STAT5A, STAT5B [PMID 12039028, 14681455, 15561601, 24058793].
Found in complexes with one another: ERBB4, JAK2.
Found in complexes with one another: PIK3CA, PIK3CB, PIK3CG.
Found in complexes with one another: IRS1, PIK3R1 [PMID 11604231, 11897402, 16621671, 17097148].
Found in complexes with one another: PIK3R1, PIK3R2.
Found in complexes with one another: PPIB, PRL.
Found in complexes with one another: TEC, VAV1.
Found in complexes with one another: VAV1, ZAP70.
AGAP2 interacts with PRLR, STAT5A [PMID 20075866].
BTRC interacts with PRLR [PMID 16278670].
CAMLG interacts with PRLR [PMID 21128111].
CBL interacts with FYN [PMID 7642581, 7782294, 8621719, 8626543, 8662998, 8900205 and 15 more]; GRB2 [PMID 7537740, 7544353, 7592693, 7642581, 7791764, 8083187 and 68 more]; PIK3R1 [PMID 7499208, 7544353, 7642581, 7791764, 8612729, 8621719 and 52 more]; PIK3R2 [PMID 7499208, 7629144, 8621719, 8662998, 8995358, 9092574 and 11 more].
CENPJ interacts with STAT5A [PMID 12198240].
CISH interacts with PRLR [PMID 11713228, 12761205].
CREBBP interacts with PRLR [PMID 20962278].
DNM2 interacts with PRLR [PMID 19056863]; SRC [PMID 15834155, 19056863, 21411625].
EIF4EBP1 interacts with PPP2CA [PMID 16899564].
EP300 interacts with STAT5A [PMID 9773981, 9989503, 26504087, 30110629].
ERBB2 interacts with GRB2 [PMID 8665853, 9710588, 9756944, 10938266, 11606575, 16273093 and 9 more]; JAK2 [PMID 10938266, 11940572].
ERBB4 interacts with PRLR [PMID 18653779].
FBXW11 interacts with PRLR [PMID 15082796].
FLNA interacts with SH2B1 [PMID 21566085].
FYN interacts with PIK3R1 [PMID 1652056, 7515100, 7520528, 8294442, 8394019, 8805554 and 3 more]; PIK3R2 [PMID 1334406, 1652056, 7515100, 9460655, 15556646]; PRLR [PMID 7935483, 10585417].
GAB2 interacts with PIK3CA, PIK3CG [PMID 10991949]; PIK3CB [PMID 10991949, 14530346]; PTPN11 [PMID 8596638, 9660791, 9885561, 10068651, 10391903, 10788507 and 24 more].
GRB2 interacts with PTPN11 [PMID 7522233, 7523381, 7534299, 8041791, 8647120, 8702859 and 32 more]; PTPN6 [PMID 8632004, 10660620, 10747947, 11964172, 14551136, 25535246]; SHC1 [PMID 7505797, 7514169, 7515480, 7516467, 7524086, 7529871 and 115 more]; SOCS1 [PMID 10022833, 14551136, 29991678]; SOS1 [PMID 7510700, 7514169, 7516467, 7527391, 7559490, 7628388 and 64 more].
HMGN2 interacts with PRLR [PMID 21816901].
IRS1 interacts with PIK3R1 [PMID 1334490, 1381348, 7486683, 7499365, 7659087, 7680095 and 44 more]; PIK3R2 [PMID 7499365, 7862167, 9624169, 10358772, 11120660, 11172806 and 9 more]; PRLR [PMID 8999900].
IRS2 interacts with PIK3R1 [PMID 1334461, 8910607, 8954948, 9181473, 9233603, 9334184 and 20 more]; PIK3R2 [PMID 1334461, 8954948, 9181473, 9624169, 9651378, 10358772 and 6 more].
ITGB1 interacts with PRLR, SIRPA [PMID 20826546].
JAK2 interacts with PPIA [PMID 12668872]; PRLR [PMID 7508935, 7534288, 7537736, 7592639, 9099911, 9202403 and 4 more]; PTPN11 [PMID 7559603, 8598196, 8639815, 8912646, 8995399, 9442080 and 2 more]; SH2B1 [PMID 9343427, 12370803, 12551917, 15316008, 15767667, 17565041 and 1 more]; SHC1 [PMID 7535773, 7628388, 8808687, 9126968, 9484913]; SIRPA [PMID 10842184, 20826546]; SOCS1 [PMID 9202126, 9344848, 10064597, 10421843, 10455112, 10630404 and 12 more]; STAT5A [PMID 7925280, 9047382, 9575217, 10770492, 34197875]; STAT5B [PMID 9047382, 9575217, 10770492, 12538627, 12674509, 16306356 and 1 more].
MYB interacts with STAT5A [PMID 19036881].
NCK1 interacts with PAK1 [PMID 8824201, 9755165, 9846482, 9851874, 10026169, 10330411 and 6 more].
NEK3 interacts with PRLR, VAV1, VAV2 [PMID 15618286]; PXN [PMID 17297458].
PIAS3 interacts with STAT5A [PMID 11997457].
PIK3R1 interacts with PRLR [PMID 8999900]; STAT5A [PMID 17519353].
PIK3R2 interacts with STAT5A [PMID 17519353].
PLAU interacts with SERPINE1 [PMID 2161846, 2544876, 9184208, 9724020, 11266465, 22449964 and 1 more].
PPIA interacts with PRLR [PMID 12668872].
PPIB interacts with PRL [PMID 10935542]; STAT5A [PMID 11997457].
PPP2CA interacts with RPS6KB1 [PMID 11438723, 16899564].
PRL interacts with PRLR [PMID 1885580, 4369225, 9626554, 22325776, 23048206]; STAT5A [PMID 11997457].
PRLR interacts with PTPN11 [PMID 8598196, 10991949, 16959766]; RAF1 [PMID 8119890]; SIRPA [PMID 20826546]; SOCS2 [PMID 10455112]; SOCS3 [PMID 11713228]; SRC [PMID 8584023]; STAT5A [PMID 9312112, 21816901]; TEC [PMID 11328862]; VAV1 [PMID 7768923, 10221598, 11328862]; VAV2 [PMID 15618286]; YWHAG, YWHAZ [PMID 12819209]; ZAP70 [PMID 10221598].
PTPN1 interacts with STAT5A, STAT5B [PMID 10993888, 12237455].
PTPN11 interacts with STAT5A [PMID 10617656, 12060651, 15334659].
SHC1 interacts with SOS1 [PMID 7520523, 7559490, 7760801, 8021500, 8235613, 8490966 and 16 more].
SOCS7 interacts with STAT5A, STAT5B [PMID 15677474].
STAT5A interacts with STAT5B [PMID 8702919, 9162035, 9398404, 9528750, 10358045, 10537136 and 3 more]; THRB [PMID 10976919].
VAV1 interacts with ZAP70 [PMID 7798261, 8530437, 9151714, 10221598].